Ortholog: virulence factor
KEGG ortholog K03810
Symbol: mviM

Functional classification
  KEGG Orthology (KO) > Not Included in Pathway or Brite > Poorly characterized > General function prediction only

Genes in model organisms
  Escherichia coli K-12 MG1655: yceM
  Synechocystis sp. PCC 6803: slr0338

Cross-references
  COG: COG0673
